Candidate Homo sapiens genes, from OCR of the figure and alias matching: EGFR, INSR, KRAS
Candidate Mus musculus genes, from OCR of the figure and alias matching: Egfr, Insr, Kras

Caption: a | Mechanisms of acquired resistance. treatment with kinase inhibitors can select for mutations that block drug binding (left panel). this was first demonstrated for the T315I mutation in BCR–ABL in chronic myeloid leukaemia. treatment with a kinase inhibitor can induce upregulation of a second kinase that substitutes for the drug target (centre panel). The receptor tyrosine kinase MET (also known as hepatocyte growth factor receptor) has been shown to be overexpressed in lung cancer cells that acquire resistance to epidermal growth factor receptor (EGFR) inhibitors. Tumour cells can respond to treatment with a kinase inhibitor by down-regulating the phosphatase that normally dephosphorylates the substrates of that kinase (right panel). This has the effect of decreasing the cellular potency of the kinase inhibitor. this mechanism has been observed in acquired resistance to EGFR inhibitors in breast cancer cells. b | Mechanisms of intrinsic resistance. Many tumours express multiple oncogenic kinases that signal redundantly to promote cell survival (left panel). For example, some gliomas show constitutive activation of multiple receptor tyrosine kinases. Mutational activation of a downstream pathway component can reduce the effectiveness of a kinase inhibitor (right panel). KRAS mutations are associated with resistance to EGFR inhibitors in lung and colorectal cancer–. IGF1R, insulin-like growth factor 1 receptor; INSR, insulin receptor; P, phosphorylation.
Paper: Targeting the cancer kinome through polypharmacology. Zachary A. Knight, et al. Nat Rev Cancer. ;10(2):130-137. PMC2880454, F1
Pathway figure: Targeting the cancer kinome through polypharmacology
